Pathway figure: Vasorelaxant Effects of Syzygium samarangense (Blume) Merr. and L.M.Perry Extract Are Mediated by NO/cGMP Pathway in Isolated Rat Thoracic Aorta
Paper: Vasorelaxant Effects of Syzygium samarangense (Blume) Merr. and L.M.Perry Extract Are Mediated by NO/cGMP Pathway in Isolated Rat Thoracic Aorta. Noura A. Hassan, et al. Pharmaceuticals (Basel). 2022 Nov;15(11):1349. PMC9692616, F8

Caption: Mechanistic insight of S. samarangense extract on vascular reactivity of isolated aorta of rats. Abbreviations: AA; arachidonic acid; AC, adenylate cyclase; AKT, Protein kinase B; ATP, Adenosine triphosphate; β2-AR, β2 adrenoceptor; Ca2+, calcium; cAMP, cyclic adenosine monophosphate; c-GMP, cyclic guanosine monophosphate; COX; cyclooxygenase enzyme; EDC, endothelial cell; EDHF, endothelial dependent hyperpolarizing factor; eNOS, endothelial nitric oxide synthase; NO, nitric oxide; K+, potassium; PKA, protein kinase A; M3R, muscarinic 3 receptor; MEGJ, myoendothelial gap junction; MLCK, myosin light chain kinase; MLCP, myosin light chain phosphatase; MRLC, myosin regulatory light chain; P, phosphorous; PGI2, prostacyclin; VSMC, vascular smooth muscle cell; sGC, soluble guanylate cyclase; GTP, guanosine triphosphate; PKG, protein kinase G; SsE, S. samarangense extract. Adopted from Laban et al. [].
